Ganglioside GA2(d20:0)

SwissLipids class SLM:000758387.
Synonyms: N-acetyl-beta-D-galactosaminyl-(1->4)-beta-D-galactosyl-(1->4)-beta-D-glucosyl-(1<->1')-ceramide(d20:0)
Parent class: Ganglioside GA2
Formula: C41H75N2O18R
SMILES: O[C@H]1[C@H]([C@H](O[C@H]([C@@H]1O)O[C@@H]2[C@H](O[C@@H](OC[C@@H]([C@@H](CCCCCCCCCCCCCCCCC)O)NC(=O)*)[C@@H]([C@H]2O)O)CO)CO)O[C@H]3[C@@H]([C@H]([C@@H](O)[C@H](O3)CO)O)NC(C)=O
ChEBI: CHEBI:141631
Lipid structures in the class: 85